Organism: Homo sapiens
Source: Almen2009, functional category of intercellular communication
Parent category: ligand

Members (4):
1. RAET1E, RAET1G, ULBP1, ULBP2

Category: nkg2dl